A lipid-related gene of Caenorhabditis elegans (LIPID MAPS Proteome Database).

GO process: ubiquitin-dependent protein catabolic process (IEA)
Domains: BTB/POZ_fold; E3_ubiquit_lig_SCF_Skp; Skp1_comp; Skp1_comp_POZ; Skp1_comp_dimer

The entry described above is skr-14, Protein SKR-14 (Caenorhabditis elegans).